A compound

Properties:
- Formula: C30H48O4
- Exact mass: 472.3553
- Mol weight: 472.70

Classification:
- Phytochemical compounds > Terpenoids > Triterpenoids (C30) > Others

Name of this compound: Siaresinol
KEGG compound C17067
Also called: Siaresinolic acid

Cross-references:
- PubChem: 96023545
- ChEBI: 80903
- NIKKAJI: J14.008B
